# low affinity immunoglobulin gamma Fc receptor II-b
KEGG ortholog K12560
Symbol: FCGR2B, CD32

Pathways:
  Virion - Ebolavirus, Lyssavirus and Morbillivirus (map03265)
  Phagosome (map04145)
  Osteoclast differentiation (map04380)
  B cell receptor signaling pathway (map04662)
  Fc gamma R-mediated phagocytosis (map04666)
  Staphylococcus aureus infection (map05150)
  Tuberculosis (map05152)
  Measles (map05162)

Diseases:
  Systemic lupus erythematosus (H00080)
  Malaria (H00361)

Functional classification:
  KEGG Orthology (KO) > Brite Hierarchies > Protein families: genetic information processing > Membrane trafficking
  KEGG Orthology (KO) > Brite Hierarchies > Protein families: signaling and cellular processes > CD molecules
  Membrane trafficking > Endocytosis > Phagocytosis > Fc receptors
  CD molecules > Proteins

Genes in model organisms:
  Homo sapiens (human): FCGR2B
  Mus musculus (house mouse): Fcgr2b
  Rattus norvegicus (rat): Fcgr2b

Cross-references:
  GO: 0019770

References:
  Sarmay G et al. Fc gamma receptor type IIb induced recruitment of inositol and protein phosphatases to the signal transductory complex of human B-cell. Immunol Lett 57:159-64 (1997) PMID:9232445
  Willcocks LC et al. A defunctioning polymorphism in FCGR2B is associated with protection against malaria but susceptibility to systemic lupus erythematosus. Proc Natl Acad Sci U S A 107:7881-5 (2010) doi:10.1073/pnas.0915133107
  Stuart SG et al. Human IgG Fc receptor (hFcRII; CD32) exists as multiple isoforms in macrophages, lymphocytes and IgG-transporting placental epithelium. EMBO J 8:3657-66 (1989) PMID:2531080
